Organism: Burkholderia orbicola (strain AU 1054)

Sub-pathway: UDP from UMP (UMPK route)
Step 1 of 1: Uridylate kinase, gene pyrH (Bcen_6060), UniProt Q1BHI0, EC 2.7.4.22
  UMP + ATP = UDP + ADP [RHEA:24400]
  Regulation: Inhibited by UTP.
  Location: Cytoplasm
  Evidence for the pathway: by sequence model

Sub-pathway: CTP from UDP
Step 2 of 2: CTP synthase, gene pyrG (Bcen_5968), UniProt Q1BHS2, EC 6.3.4.2
  UTP + L-glutamine + ATP + H2O = CTP + L-glutamate + ADP + phosphate + 2 H(+) [RHEA:26426]
  L-glutamine + H2O = L-glutamate + NH4(+) [RHEA:15889]
  UTP + NH4(+) + ATP = CTP + ADP + phosphate + 2 H(+) [RHEA:16597]
  Regulation: Allosterically activated by GTP, when glutamine is the substrate; GTP has no effect on the reaction when ammonia is the substrate. The allosteric effector GTP functions by stabilizing the protein conformation that binds the tetrahedral intermediate(s) formed during glutamine hydrolysis. Inhibited by the product CTP, via allosteric rather than competitive inhibition.
  Evidence for the pathway: by sequence model

Pathway: CTP biosynthesis via de novo pathway (pyrimidine metabolism) in Burkholderia orbicola (strain AU 1054).
